DUSP5 (dual specificity phosphatase 5)
Signalling relations curated in SPIKE. Organism: Homo sapiens.

Upstream: FOXO3 activates (+) DUSP5 by transcription regulation [Delpuech 2007, PMID 17452451]
Upstream: TP53 activates (+) DUSP5 by transcription regulation [Ueda K 2003, PMID 12944906]
Downstream: DUSP5 inhibits (-) MAPK3 by dephosphorylation [Ueda K 2003, PMID 12944906]